heme a biosynthesis

Organism: Arabidopsis thaliana
Source: AraCyc PMN 17

Identifier: PWY-7856
Pathway class: Heme Biosynthesis
References: PMID 808315, 15236569, 22484221

Summary:
Supporting evidence for this pathway in Arabidopsis thaliana col: This pathway is on the list of Accept-If-Predicted Pathways (AIPP) generated for the COMET project, which includes pathways that are present widely throughout the plant kingdom. The AIPP list contains pathways that are automatically accepted if they are predicted for any plant species database. However, AIPP pathways are not automatically imported into databases if they are not predicted by the Pathologic program. Summary from MetaCyc: Heme o and heme a are key compounds of the aerobic respiration in mitochondria and bacteria and used for the dioxygen reduction site of the heme-copper terminal oxidases (e.g. EC 7.1.1.9 and EC 7.1.1.3). Heme b (protoheme IX), the product of the initial heme biosynthetic pathways, is preferred as an electron-accepting heme and used as the dioxygen reduction site only in microaerobic cytochrome bb3 and cbb3 terminal oxidases. Both heme o and heme a carry a 17-hydroxyethylfarnesyl group at position 2 of pyrrole ring A. They differ only in a formyl group at position 8 of pyrrole ring D that is found in heme a. Like in b-type cytochromes, heme a is often attached to the apoprotein through a coordinate bond between the heme iron and a conserved amino acid side-chain. All known heme a-containing oxidases belong to the hemecopper superfamily of terminal oxidases [PMID 808315]. Heme a is derived from heme b by two integral-membrane enzymes that were initially identified in bacteria, and later found in eukaryotes. The first step, catalyzed by EC 2.5.1.141, consists of the addition of a farnesyl tail to the vinyl group on pyrrole ring A. This enzyme is well characterized. The second reaction, catalyzed by heme a synthase, is less well understood. The enzyme oxidizes the methyl substituent on pyrrole ring D to an aldehyde, apparently by two successive hydroxylation. The first hydroxylation forms heme i, the second hydroxylation results in an unstable dihydroxymethyl group, which spontaneously decomposes into a formyl group and a water molecule. However, while heme a synthase is strictly dependent on molecular oxygen, the source of the oxygen atom in heme a was shown not to be molecular oxygen. It may be derived from water, but this has not been proven, and the mechanism for such a reaction is not understood [PMID 15236569]. In addition, it is still unknown how electrons enter the bacterial enzyme (both a thioredoxin-like protein and menaquinol have been suggested). For a review see [PMID 22484221].

Reactions in order:
1. protoheme + (2E,6E)-farnesyl pyrophosphate + H2O => ferroheme o + pyrophosphate (EC 2.5.1.141; HEMEOSYN-RXN)
   enzyme: heme o synthase, encoded by AT2G44520
2. ferroheme o + H2O + an oxidized electron acceptor => ferroheme i + a reduced electron acceptor (RXN-18428)
   no enzyme is linked to this step in the database
3. ferroheme i + H2O + an oxidized electron acceptor => hydroxyferroheme i + a reduced electron acceptor (RXN-18430)
   no enzyme is linked to this step in the database
4. hydroxyferroheme i => ferroheme a + H2O (RXN-18431; spontaneous)

Genes (1): COX10
